Complex: Ldb1-Lmo2-Gata-1-Tal1-E47 complex
Organism: Mus musculus
Source: CORUM 5.0

Subunits:
- Gata1
- Ldb1
- Lmo2
- Tal1
- Tcf3